Pathway figure: Metabolites, metabolic pathways and related metabolic genes that play the roles in apoptosis
Paper: Crosstalk between metabolism and cell death in tumorigenesis. Shichao Yang, et al. Mol Cancer. 2024;23(NA). PMC10993426, F1
Text mining of the figure suggests these Homo sapiens genes: TIGAR, NAMPT, MTOR, ACLY, ETV4, BAX, SCD, APAF1, FADD, TRADD

Caption: Metabolites, metabolic pathways and related metabolic genes that play the roles in apoptosis. Deficiencies of various substances involved in metabolism affect the relevant metabolic pathways and apoptosis. Glycolysis can be inhibited in the presence of Glut1 deficiency, which promotes the development of apoptosis. ACLY, a key enzyme involved in the conversion of citric acid to oxaloacetate and acetyl CoA, works with ACC1, an important enzyme in the process of acetyl-CoA production, to regulate the content of α-KG and promote ETV4, which in turn promotes apoptosis. ROS usually promotes apoptosis. When TIGAR inhibits the important oxidative ROS, apoptosis can be suppressed. Gln deletion synergizes with GLS1 to promote ROS-related apoptosis. Inhibition of NAMPT prevents the conversion of saturated fatty acids to monounsaturated fatty acids and promotes apoptosis. The red boxes represent negative regulators and the green boxes represent positive regulators
